Organism: Homo sapiens
Source: TRRUST v2
Content: regulatory links found by sentence-based text mining and checked by hand

Repressed targets (3):
- DNMT3B (DNA methyltransferase 3 beta): PMID 24316981
- RAD51 (RAD51 recombinase): PMID 21701264
- BRCA1 (BRCA1 DNA repair associated): PMID 17106239, 21701264

Targets, direction not stated (1):
- E2F4 (E2F transcription factor 4): PMID 8575214

Transcription factor: RBL2 (RB transcriptional corepressor like 2)
